Pathway: pyridoxine 5'-phosphate biosynthesis
Organism: Chromobacterium violaceum (strain ATCC 12472 / DSM 30191 / JCM 1249 / CCUG 213 / NBRC 12614 / NCIMB 9131 / NCTC 9757 / MK)

Class: Cofactor biosynthesis

Sub-pathway: pyridoxine 5'-phosphate from D-erythrose 4-phosphate
Step 3 of 5: Phosphoserine aminotransferase, gene serC (CV_2301), UniProt Q7NVP1, EC 2.6.1.52
  O-phospho-L-serine + 2-oxoglutarate = 3-phosphooxypyruvate + L-glutamate [RHEA:14329]
  4-(phosphooxy)-L-threonine + 2-oxoglutarate = (R)-3-hydroxy-2-oxo-4-phosphooxybutanoate + L-glutamate [RHEA:16573]
  Cofactors: pyridoxal 5'-phosphate
  Location: Cytoplasm
  Evidence for the pathway: by sequence model
Step 4 of 5: 4-hydroxythreonine-4-phosphate dehydrogenase, gene pdxA (CV_4231), UniProt Q7NQA9, EC 1.1.1.262
  4-(phosphooxy)-L-threonine + NAD(+) = 3-amino-2-oxopropyl phosphate + CO2 + NADH [RHEA:32275]
  Cofactors: Zn(2+), Mg(2+), Co(2+)
  Location: Cytoplasm
  Evidence for the pathway: by sequence model
Step 5 of 5: Pyridoxine 5'-phosphate synthase, gene pdxJ (CV_2070), UniProt Q7NWC0, EC 2.6.99.2
  3-amino-2-oxopropyl phosphate + 1-deoxy-D-xylulose 5-phosphate = pyridoxine 5'-phosphate + phosphate + 2 H2O + H(+) [RHEA:15265]
  Location: Cytoplasm
  Evidence for the pathway: by sequence model
